SynGO synapse annotation of Srpx2
GO-CAM causal activity model. Organism: Rattus norvegicus.
Rationale: Figure 1d: confocal imaging of immunofluorescence labeling for SRPX2, VGLUT1 and PSD95 (DLG4) in cultured cortical neurons showed partial overlap. Imaging resolution is too low to discern subcellular localization as pre- and/or post-synaptic. Figure 1e: synaptic fractions showed SRPX2 enriched in P2 and synaptosomes as compared to homogenate and P1 fractions.. Experimental description: Results, Figure 1 legend: "DIV 21 dissociated rat cortical neurons were surface-stained for SRPX2 and then permeabilized and stained for excitatory and inhibitory synaptic markers." antibody: "The SRPX2 polyclonal antibody was generated by injecting rabbits with the C- terminal 16 amino acids of rat SRPX2 protein conjugated to keyhole limpet hemocyanin. The antibody was then affinity-purified, and its specificity was verified by lack of reactivity with SRPX and decreased reactivity in SRPX2 knockdown cultures (data not shown)"

Annotated activities:
1. activity of Srpx2 [cell fractionation, cell-based assay, confocal microscopy, immunodetection assay, qualitative western immunoblotting: PMID 24179158]
   occurs in: synapse (part of glutamatergic synapse (part of cerebral cortex)) [PMID 24179158]

Gene products: Srpx2